MNXR193830: reaction in the MetaNetX namespace

Reaction: S-adenosyl-L-homocysteine + an [arsenite methyltransferase] + H(+) + an oxidized thioredoxin + trimethylarsine = a dimethylarsenite-[arsenite methyltransferase] + S-adenosyl-L-methionine + a reduced thioredoxin
Mass and charge balanced.

The same reaction in each source database:
- MetaCyc RXN-22336: S-adenosyl-L-methionine + a dimethylarsenite-[arsenite methyltransferase] + a reduced thioredoxin => S-adenosyl-L-homocysteine + trimethylarsane + an [arsenite methyltransferase] + an oxidized thioredoxin + H+
